benzylamine
organism not stated, Comparative Toxicogenomics Database, MeSH C030796

Interactions in context:
- MAOB protein results in decreased amination of benzylamine (PMID 22023459)
- MAOB protein results in increased metabolism of benzylamine (PMID 21405131)
